an N(1)-methyladenosine in tRNA (cpd42267) in ModelSEED biochemistry

Formed in:
- S-Adenosyl-L-methionine + an adenosine in tRNA <=> S-Adenosyl-homocysteine + H+ + an N(1)-methyladenosine in tRNA (rxn52751)
Consumed in:
- O2 + 2-Oxoglutarate + an N(1)-methyladenosine in tRNA <=> CO2 + Succinate + Formaldehyde + an adenosine in tRNA (rxn53727)